probable acetyltransferase (PA2578)

Organism: Pseudomonas aeruginosa PAO1
Location: Cytoplasmic
Specific function: N-acetyltransferase activity

Gene Ontology
Function: N-acetyltransferase activity